Reaction: S-adenosyl-L-homocysteine (MNXM1102167) + H(+) (MNXM1) + beta-tocotrienol (MNXM44182) = S-adenosyl-L-methionine (MNXM1363767) + delta-tocotrienol (MNXM1369786)
Mass and charge balanced.
Compounds:
- S-adenosyl-L-homocysteine (MNXM1102167; chebi:57856), C14H20N6O5S, charge 0, SMILES NC1=NC=NC2=C1N=CN2[C@@H]1O[C@H](CSCC[C@H]([NH3+])C(=O)[O-])[C@@H](O)[C@H]1O
- H(+) (MNXM1; mnx:PROTON), H, charge 1, SMILES [H+]
- beta-tocotrienol (MNXM44182; chebi:33275), C28H42O2, charge 0, SMILES CC(C)=CCC/C(C)=C/CC/C(C)=C/CC[C@]1(C)CCC2=C(C)C(O)=CC(C)=C2O1
- S-adenosyl-L-methionine (MNXM1363767; chebi:59789), C15H23N6O5S, charge 1, SMILES C[S+](CC[C@H]([NH3+])C(=O)[O-])C[C@H]1O[C@@H](N2C=NC3=C2N=CN=C3N)[C@H](O)[C@@H]1O
- delta-tocotrienol (MNXM1369786; chebi:33276), C27H40O2, charge 0, SMILES CC(C)=CCC/C(C)=C/CC/C(C)=C/CC[C@]1(C)CCC2=CC(O)=CC(C)=C2O1

The same reaction in each source database:
- KEGG: S-Adenosyl-L-methionine + delta-Tocotrienol <=> S-Adenosyl-L-homocysteine + beta-Tocotrienol
- MetaCyc: S-adenosyl-L-methionine + delta-tocotrienol => S-adenosyl-L-homocysteine + beta-tocotrienol + H+
- Rhea: delta-tocotrienol + S-adenosyl-L-methionine = beta-tocotrienol + S-adenosyl-L-homocysteine + H(+)
- ModelSEED: S-Adenosyl-L-methionine + delta-Tocotrienol = S-Adenosyl-homocysteine + H+ + beta-Tocotrienol

Names: S-adenosyl-L-methionine:delta-tocotrienol 5-O-methyltransferase; tocopherol C-methyltransferase
EC numbers: 2.1.1.95 (tocopherol C-methyltransferase)
Source identifiers: KEGG R10492, MetaCyc RXN-14919, Rhea 38091, ModelSEED rxn40277
MetaNetX MNXR113828
